# disintegrin and metalloproteinase domain-containing protein 19
KEGG ortholog K08608
Symbol: ADAM19
EC: 3.4.24.-

Functional classification:
- KEGG Orthology (KO) > Brite Hierarchies > Protein families: metabolism > Peptidases and inhibitors
- Enzymes > 3. Hydrolases > 3.4  Acting on peptide bonds (peptidases) > 3.4.24  Metalloendopeptidases > 3.4.24.-
- Peptidases and inhibitors > Metallo peptidases > Family M12: astacin/adamalysin family

Genes in model organisms:
- Homo sapiens (human): ADAM19
- Mus musculus (house mouse): Adam19
- Rattus norvegicus (rat): Adam19
- Danio rerio (zebrafish): adam19a, adam19b

References:
- Klein T and Bischoff R. Active metalloproteases of the A Disintegrin and Metalloprotease (ADAM) family: biological function and structure. J Proteome Res 10:17-33 (2011) doi:10.1021/pr100556z
- Inoue D et al. Cloning and initial characterization of mouse meltrin beta and analysis of the expression of four metalloprotease-disintegrins in bone cells. J Biol Chem 273:4180-7 (1998) PMID:9461614
